Pathway: L-leucine biosynthesis
Organism: Paenibacillus polymyxa (Bacillus polymyxa)

Class: Amino-acid biosynthesis

Sub-pathway: L-leucine from 3-methyl-2-oxobutanoate
Step 2 of 4: 3-isopropylmalate dehydratase small subunit, gene leuD, UniProt Q9LCR5, EC 4.2.1.33
  (2R,3S)-3-isopropylmalate = (2S)-2-isopropylmalate [RHEA:32287]
